Reaction: H2O + Benzyloxycarbonyl-Ala-Leu-Ala <-> Leu-Ala + Benzyloxycarbonyl-Ala (SABIO-RK)
MetaNetX Reaction: MNXR132307

Bacillus subtilis: bacillolysin (EC 3.4.24.28).
  H2O + Benzyloxycarbonyl-Ala-Leu-Ala => Leu-Ala + Benzyloxycarbonyl-Ala; rate law Michaelis-Menten; recombinant; pH 7, 37 °C; kcat 3005 s^-1, kcat/Km(Benzyloxycarbonyl-Ala-Leu-Ala) 2.63e+05 M^-1 s^-1, concentration(Benzyloxycarbonyl-Ala-Leu-Ala) 0.0002 to 0.02 M, concentration(unknown compound) 4e-05 to 0.005 mg/ml, Km(Benzyloxycarbonyl-Ala-Leu-Ala) 0.0114 M
Bacillus subtilis: bacillolysin (EC 3.4.24.28), nprE (P68736). Source: Cumulative stabilizing effects of glycine to alanine substitutions in Bacillus subtilis neutral protease (PMID 1438165).
  H2O + Benzyloxycarbonyl-Ala-Leu-Ala => Leu-Ala + Benzyloxycarbonyl-Ala
  values for mutant G147A/G189A (aa 222-521), pH 7.0, 37.0 °C: Km(Benzyloxycarbonyl-Ala-Leu-Ala) 0.0087 M, kcat(Benzyloxycarbonyl-Ala-Leu-Ala) 1329 s^-1, kcat/Km(Benzyloxycarbonyl-Ala-Leu-Ala) 1.524e+05 M^-1 s^-1
  values for mutant G189A (aa 222-521), pH 7.0, 37.0 °C: Km(Benzyloxycarbonyl-Ala-Leu-Ala) 0.0015 M, kcat(Benzyloxycarbonyl-Ala-Leu-Ala) 2694 s^-1, kcat/Km(Benzyloxycarbonyl-Ala-Leu-Ala) 1.761e+06 M^-1 s^-1
  values for mutant G147A (aa 222-521), pH 7.0, 37.0 °C: Km(Benzyloxycarbonyl-Ala-Leu-Ala) 0.202 M, kcat(Benzyloxycarbonyl-Ala-Leu-Ala) 3500 s^-1, kcat/Km(Benzyloxycarbonyl-Ala-Leu-Ala) 1.73e+04 M^-1 s^-1
  values for wildtype (aa 222-521), pH 7.0, 37.0 °C: Km(Benzyloxycarbonyl-Ala-Leu-Ala) 0.0114 M, kcat(Benzyloxycarbonyl-Ala-Leu-Ala) 3005 s^-1, kcat/Km(Benzyloxycarbonyl-Ala-Leu-Ala) 2.63e+05 M^-1 s^-1
Bacillus thermoproteolyticus: thermolysin (EC 3.4.24.27), npr (P00800). Source: Thermolysin: kinetic study with oligopeptides (PMID 4993757).
  H2O + Benzyloxycarbonyl-Ala-Leu-Ala => Benzyloxycarbonyl-Ala + Leu-Ala; rate law Michaelis-Menten; pH 7, 40 °C; kcat/Km(Benzyloxycarbonyl-Ala-Leu-Ala) 2.034e+05 M^-1 s^-1, concentration(Benzyloxycarbonyl-Ala-Leu-Ala) 0 to 0.025 M, Km(Benzyloxycarbonyl-Ala-Leu-Ala) 0.0049 M, kcat 996.9 s^-1, concentration(unknown compound) 0.0004 mg/ml
  H2O + Benzyloxycarbonyl-Ala-Leu-Ala => Leu-Ala + Benzyloxycarbonyl-Ala; inhibited by Benzyloxycarbonyl-Ala-Leu; rate law Competitive inhibition; pH 7, 40 °C; Ki(Benzyloxycarbonyl-Ala-Leu) 0.0055 M, concentration(Benzyloxycarbonyl-Ala-Leu-Ala) 0.003 to 0.006 M, concentration(Benzyloxycarbonyl-Ala-Leu) 0 to 0.01 M, concentration(unknown compound) 0.0002 mg/ml
  Benzyloxycarbonyl-Ala-Leu-Ala + H2O => Benzyloxycarbonyl-Ala + Leu-Ala; inhibited by Benzyloxycarbonyl-Ala-D-Leu-Ala; rate law Competitive inhibition; pH 7, 40 °C; concentration(Benzyloxycarbonyl-Ala-D-Leu-Ala) 0 to 0.08 M, concentration(Benzyloxycarbonyl-Ala-Leu-Ala) 0.003 to 0.006 M, Ki(Benzyloxycarbonyl-Ala-D-Leu-Ala) 0.032 M, concentration(unknown compound) 0.0002 mg/ml
  H2O + Benzyloxycarbonyl-Ala-Leu-Ala => Leu-Ala + Benzyloxycarbonyl-Ala; inhibited by Benzyloxycarbonyl-D-Ala-Leu-Ala; rate law Competitive inhibition; pH 7, 40 °C; concentration(Benzyloxycarbonyl-D-Ala-Leu-Ala) 0 to 0.08 M, concentration(unknown compound) 0.0002 mg/ml, concentration(Benzyloxycarbonyl-Ala-Leu-Ala) 0.003 to 0.006 M, Ki(Benzyloxycarbonyl-D-Ala-Leu-Ala) 0.06 M
  H2O + Benzyloxycarbonyl-Ala-Leu-Ala => Leu-Ala + Benzyloxycarbonyl-Ala; inhibited by Benzyloxycarbonyl-Ala; rate law Inhibition; pH 7, 40 °C; Ki(Benzyloxycarbonyl-Ala) 0.03 M, concentration(Benzyloxycarbonyl-Ala) 0 to 0.03 M, concentration(unknown compound) 0.0002 mg/ml, concentration(Benzyloxycarbonyl-Ala-Leu-Ala) 0.003 to 0.006 M